MNXR189378: 3-hydroxybenzoate 2-monooxygenase

Reaction: 3-hydroxybenzoate (MNXM1091763) + AH2 (MNXM1105763) + O2 (MNXM735438) = A (MNXM35) + 2,3-dihydroxybenzoate (MNXM455) + H2O (WATER)
Not balanced or not checked.
Compounds:
- 3-hydroxybenzoate (MNXM1091763; chebi:16193), C7H5O3, charge -1, SMILES O=C([O-])C1=CC=CC(O)=C1
- AH2 (MNXM1105763; chebi:17499), H4*, charge 0, SMILES [H][*]([H])([H])[H]
- O2 (MNXM735438; chebi:15379), O2, charge 0, SMILES O=O
- A (MNXM35; chebi:13193), H4*, charge 0, SMILES [H][*]([H])([H])[H]
- 2,3-dihydroxybenzoate (MNXM455; chebi:36654), C7H5O4, charge -1, SMILES O=C([O-])C1=C(O)C(O)=CC=C1
- H2O (WATER; mnx:WATER), H2O, charge 0, SMILES [H]O[H]
EC numbers: 1.14.99.23 (3-hydroxybenzoate 2-monooxygenase)

The same reaction in each source database:
- Rhea 14193: 3-hydroxybenzoate + AH2 + O2 = 2,3-dihydroxybenzoate + A + H2O
